Regulon: PipR regulon
Species: Streptococcus thermophilus CNRZ1066
Database: RegPrecise 3
Biological process: Phage infection protein
Regulator family: TetR
Regulator locus tag: str1995
Regulog: PipR - Streptococcaceae
Regulator type: Transcription factor
Size: 2 genes in 2 operons
Method: comparative genomics reconstruction; positions are relative to the first gene's start codon

Regulated operons:
- pipR. Sites: TTTAGACATCGTGTATATT at -118 (score 5.2); TTTGGACACATTATATAAA at -40 (score 5.3). Genes: pipR (str1995): Transcriptional regulator, TetR family.
- pip. Sites: TTTATATAATGTGTCCAAA at -107 (score 5.3); AATATACACGATGTCTAAA at -29 (score 5.2). Genes: pip (str1993): Phage infection protein.
